MNXR167946: reaction in the MetaNetX namespace

Reaction: 1-(5Z,8Z,11Z,14Z-eicosatetraenoyl)-sn-glycero-3-phosphate (MNXM1103760) + H(+) (MNXM1) + choline (MNXM90) = 1-(5Z,8Z,11Z,14Z-eicosatetraenoyl)-sn-glycero-3-phosphocholine (MNXM167078) + H2O (WATER)
Mass and charge balanced.
Compounds:
- 1-(5Z,8Z,11Z,14Z-eicosatetraenoyl)-sn-glycero-3-phosphate (MNXM1103760; chebi:74938), C23H37O7P, charge -2, SMILES CCCCC/C=C\C/C=C\C/C=C\C/C=C\CCCC(=O)OC[C@@H](O)COP(=O)([O-])[O-]
- H(+) (MNXM1; mnx:PROTON), H, charge 1, SMILES [H+]
- choline (MNXM90; chebi:15354), C5H14NO, charge 1, SMILES C[N+](C)(C)CCO
- 1-(5Z,8Z,11Z,14Z-eicosatetraenoyl)-sn-glycero-3-phosphocholine (MNXM167078; chebi:74344), C28H50NO7P, charge 0, SMILES CCCCC/C=C\C/C=C\C/C=C\C/C=C\CCCC(=O)OC[C@@H](O)COP(=O)([O-])OCC[N+](C)(C)C
- H2O (WATER; mnx:WATER), H2O, charge 0, SMILES [H]O[H]

The same reaction in each source database:
- Rhea 41139: 1-(5Z,8Z,11Z,14Z-eicosatetraenoyl)-sn-glycero-3-phosphocholine + H2O = 1-(5Z,8Z,11Z,14Z-eicosatetraenoyl)-sn-glycero-3-phosphate + choline + H(+)
